Organism: Thiocystis violacea

Sub-pathway: (R)-mevalonate from acetyl-CoA
Step 1 of 3: Acetyl-CoA acetyltransferase, gene phaA, UniProt P45363, EC 2.3.1.9
  2 acetyl-CoA = acetoacetyl-CoA + CoA [RHEA:21036]
  Location: Cytoplasm

Pathway: (R)-mevalonate biosynthesis (metabolic intermediate biosynthesis) in Thiocystis violacea.
